Complex: PTEN phosphatase complex
Organism: Homo sapiens
Complex Portal accession: CPX-3153
Also called: Phosphatidylinositol 3,4,5-trisphosphate 3-phosphatase and dual-specificity protein phosphatase PTEN homodimer; Phosphatase and tensin homolog deleted on chromosome ten homodimer; Phosphatase and tensin homolog
Assembly: Homodimer

PTEN is a phospholipid phosphatase, catalyzing the hydrolysis of the second messenger PtdIns (3,4,5)P3. Will also dephosphorylate PtdIns(3,4)P2, PtdIns3P, and Ins(1,3,4,5)P4. Dimerization is critical for its lipid phosphatase function. Antagonizes the PI3K-AKT/PKB signaling pathway by dephosphorylating phosphoinositides and thus modulates cell cycle progression and cell survival. Also active as a dual-specificity protein phosphatase dephosphorylating tyrosine-, serine- and threonine-phosphorylated proteins but it is not yet clear if the enzyme is dimeric or monomeric for this activity.

Gene Ontology: PTEN phosphatase complex (GO:1990455); phosphatidylinositol-mediated signaling (GO:0048015); phosphatidylinositol dephosphorylation (GO:0046856); phosphatidylinositol-3,4,5-trisphosphate 3-phosphatase activity (GO:0016314); inositol-1,3,4,5-tetrakisphosphate 3-phosphatase activity (GO:0051717); phosphatidylinositol-3,4-bisphosphate 3-phosphatase activity (GO:0051800); phosphatidylinositol-3-phosphatase activity (GO:0004438); phosphatidylinositol-3,4,5-trisphosphate binding (GO:0005547); phosphatidylinositol-3-phosphate binding (GO:0032266); phosphatidylinositol-3,4-bisphosphate binding (GO:0043325); inositol 1,3,4,5 tetrakisphosphate binding (GO:0043533)

Components:
PTEN (Phosphatidylinositol 3,4,5-trisphosphate 3-phosphatase and dual-specificity protein phosphatase PTEN, UniProt P60484), 2 copies

Disease: Tumor suppressor frequently lost or mutated in human cancers and in a number of tumor syndromes, referred to as “PTEN hamartoma tumor syndromes” which include Cowden disease (MIM:158350) and Bannayan-Zonana syndrome (MIM:153480). Catalytically inactive cancer-associated PTEN mutants heterodimerize with wild-type PTEN and constrain its phosphatase activity.
EC: 3.1.3.67
Evidence: physical interaction evidence used in manual assertion (ECO:0000353); intact:EBI-9637178